# Hydrogenobyrinate + 2 L-Glutamine + 2 ATP + 2 H2O <=> Hydrogenobyrinate a,c diamide + 2 Orthophosphate + 2 L-Glutamate + 2 ADP
KEGG reaction R05224

Equation:
Hydrogenobyrinate + 2 L-Glutamine + 2 ATP + 2 H2O <=> Hydrogenobyrinate a,c diamide + 2 Orthophosphate + 2 L-Glutamate + 2 ADP

Compounds:
H2O (C00001, H2O)
ATP (C00002, C10H16N5O13P3)
ADP (C00008, C10H15N5O10P2)
Orthophosphate (C00009, H3PO4)
L-Glutamate (C00025, C5H9NO4)
L-Glutamine (C00064, C5H10N2O3)
Hydrogenobyrinate (C06399, C45H60N4O14)
Hydrogenobyrinate a,c diamide (C06503, C45H62N6O12)

Substrate-product pairs:
ATP / ADP (RC00002)
L-Glutamate / L-Glutamine (RC00010)
Hydrogenobyrinate / Hydrogenobyrinate a,c diamide (RC01301)

Pathways:
Porphyrin metabolism (map00860)
Metabolic pathways (map01100)
Biosynthesis of cofactors (map01240)

Modules:
Cobalamin biosynthesis, aerobic, uroporphyrinogen III => precorrin 2 => cobyrinate a,c-diamide (M00925)

Enzymes:
hydrogenobyrinic acid a,c-diamide synthase (glutamine-hydrolysing) (EC 6.3.5.9)

Orthologs:
cobyrinic acid a,c-diamide synthase (cobB-cbiA, K02224)

Comment:
multi-step reaction

Cross-references:
RHEA: 12547
